Organism: Homo sapiens

Regulation collected from pathway and interaction resources:
1. CSNK2A1 (Casein kinase II subunit alpha) acts on [this gene product] [PhosphoSite, REACH, Sparser; PMID 24163442, 25074979, 34359939, 27746184]
2. AKT1 (RAC-alpha serine/threonine-protein kinase) inhibits [this gene product] [PhosphoSite, REACH, RLIMS-P, SIGNOR, Sparser, iPTMnet; PMID 25074979, 33325563]
3. MAPK8 (Mitogen-activated protein kinase 8) acts on [this gene product] [PhosphoSite; PMID 27568560]
4. MDM2 (E3 ubiquitin-protein ligase Mdm2) inhibits [this gene product] [SIGNOR; PMID 25074979]
5. FOS (Protein c-Fos) induces transcription of [this gene product] [ExTRI, NTNU.Curated, PAZAR, DoRothEA confidence D; PMID 23041974]
6. FOXO3 (Forkhead box protein O3) induces transcription of [this gene product] [ExTRI, TRRUST, DoRothEA confidence D; PMID 20816089]
7. hsa-miR-186 targets the mRNA of [this gene product] [miRTarBase; PMID 32573339]
8. Small molecules without a cited paper, each acts on [this gene product]: 6918837 [CancerDrugsDB]
9. Phosphorylation at Ser10 by MAPK8 [PhosphoSite]
10. Phosphorylation at Ser338 by AKT1 [PhosphoSite, REACH, RLIMS-P, SIGNOR, Sparser; PMID 25074979, 33325563]; CSNK2A1 [PhosphoSite, REACH, Sparser; PMID 27746184]
11. Binding partners, no direction known: CHD3 [HPRD, Lit-BM-17, SPIKE; PMID 16169070, 21900206]; ELF5 [HINT, HPRD, SPIKE; PMID 33742100, 16189514, 16713569]; STUB1 [HINT, Lit-BM-17; PMID 24043303, 25036637]; VIM [HPRD, Lit-BM-17, SPIKE; PMID 16169070, 21900206]

Intercellular roles and location: intracellular, receptor
SIGNOR pathways: Circadian clock

Target: SIRT6
Identifier: Q8N6T7
Protein name: NAD-dependent protein deacylase sirtuin-6